Possible Homo sapiens genes, matched automatically to the figure's text: MAL, CIT, GLE1

Caption: Metabolic pathway of norvancomycin biosynthesis up-regulated in high-yield strain. Three steps are involved in the biosynthesis of norvancomycin: I) the biosynthesis of amino acid precursors, II) The modified amino acids are assembled to form linear heptapeptide by NRPSs, III) The post-modifications of the linear heptapeptide. Red box at each gene indicates that its transcriptional level was up-regulated (> two-fold change and FDR ≤ 0.001) in NCPC 2–48 at 24 h
Paper: Comparative genomics and transcriptomics analyses provide insights into the high yield and regulatory mechanism of Norvancomycin biosynthesis in Amycolatopsis orientalis NCPC 2-48. Xingxing Li, et al. Microb Cell Fact. 2021;20:28. PMC7852140, F3
Pathway figure: Metabolic pathway of norvancomycin biosynthesis up-regulated in high-yield strain
